# Arhgef7 (Rho guanine nucleotide exchange factor)

Organism: Mus musculus
Source: PhosphoSitePlus regulatory sites

Modified sites with a known effect (3):
- S682 phosphorylation: EEFAVRKsTAALEED | domain RhoGEF67_u2 | function: intracellular localization | PMID 12226077
- T683 phosphorylation: EFAVRKStAALEEDA | domain RhoGEF67_u2 | function: intracellular localization | PMID 12226077
- Y755 phosphorylation: DLSEDSEyDSIWTAH | function: activity, induced; molecular association, regulation | process: neural plasticity; cytoskeletal reorganization | protein binding: GluR2 (induced) | PMID 30683798

Protein type: GEF; GEF, Rac/Rho; Motility/polarity/chemotaxis
UniProt: Q9ES28
